a (2E)-7-methyloct-2-enoyl-[acp] (cpd48545) in ModelSEED biochemistry

formula C23H40N3O9PR2S, charge 0; SMILES *[NH2+][C@@H](COP(=O)([O-])OCC(C)(C)[C@@H](O)C(=O)NCCC(=O)NCCSC(=O)/C=C/CCCC(C)C)C(*)=O

MetaCyc 7-Methyl-Oct-2-enoyl-ACPs

Formed in:
- a (3R)-3-hydroxy-7-methyloctanoyl-[acp] <=> H2O + a (2E)-7-methyloct-2-enoyl-[acp] (rxn57460)
- NAD + a 7-methyloctanoyl-[acp] <=> NADH + H+ + a (2E)-7-methyloct-2-enoyl-[acp] (rxn57741)
- NADP + a 7-methyloctanoyl-[acp] <=> NADPH + H+ + a (2E)-7-methyloct-2-enoyl-[acp] (rxn58021)